(S)-propane-1,2-diol degradation (MetaCyc pathway; reactions matched in BKMS-react)

- acetate kinase (EC 2.7.2.1) [Escherichia coli K-12 ackA, eutP, eutQ; Bacillus subtilis subsp. subtilis str. 168 ackA]; branched-chain-fatty-acid kinase (EC 2.7.2.14); propionate kinase (EC 2.7.2.15) [Escherichia coli K-12 tdcD]; fatty acid kinase (EC 2.7.2.18); formate kinase (EC 2.7.2.6); butyrate kinase (EC 2.7.2.7) [Bacillus subtilis subsp. subtilis str. 168 buk]: ATP + propanoate = ADP + propanoyl phosphate
   note: natural substrates
   ids: KEGG R01353; MetaCyc PROPKIN-RXN; SABIO-RK 1558; BRENDA BR48584
- propanediol dehydratase (EC 4.2.1.28): (S)-propane-1,2-diol = propanal + H2O
   note: natural substrates
   ids: MetaCyc PROPANEDIOL-DEHYDRATASE-RXN; BRENDA BS429119
- acetaldehyde dehydrogenase (acetylating) (EC 1.2.1.10) [Escherichia coli K-12 mhpF, adhE, eutE]; methylmalonate-semialdehyde dehydrogenase (CoA-acylating) (EC 1.2.1.27) [Homo sapiens ALDH6A1; Mus musculus Aldh6a1; Arabidopsis thaliana ALDH6B2; Bacillus subtilis subsp. subtilis str. 168 iolA]; butanal dehydrogenase (EC 1.2.1.57); propanal dehydrogenase (CoA-propanoylating) (EC 1.2.1.87): propanal + CoA + NAD+ = propanoyl-CoA + NADH + H+
   note: natural substrates
   ids: KEGG R09097; MetaCyc RXN-12736; SABIO-RK 10853; BRENDA BR50602
- alcohol dehydrogenase (EC 1.1.1.1) [Homo sapiens ADH1A, ADH1B, ADH1C, ADH6, ADH7, ADH5; Mus musculus Adh1, Adh7, Adh5; Saccharomyces cerevisiae S288C ADH1, ADH2, ADH3, ADH4, ADH5, SFA1; Escherichia coli K-12 yiaY, adhE, adhP, eutG, frmA; Arabidopsis thaliana ADH1, At1g22430, At1g22440, At1g32780, At1g64710, At4g22110, At5g24760, At5g42250, ADH2]; 2-alkyn-1-ol dehydrogenase (EC 1.1.1.165); long-chain-alcohol dehydrogenase (EC 1.1.1.192); alcohol dehydrogenase (NADP+) (EC 1.1.1.2) [Homo sapiens AKR1A1, AKR7A3; Mus musculus Akr1a1; Saccharomyces cerevisiae S288C ADH6, ADH7, YPR1; Escherichia coli K-12 ahr, dkgA, dkgB, gpr, yahK, yeaE, yqhD]; 1,3-propanediol dehydrogenase (EC 1.1.1.202); aldose reductase (EC 1.1.1.21) [Homo sapiens AKR1B1; Mus musculus Akr1b7, Akr1b8, Akr1b1; Saccharomyces cerevisiae S288C GRE3]; methanol dehydrogenase (EC 1.1.1.244); cyclohexanol dehydrogenase (EC 1.1.1.245); 3-methylbutanal reductase (EC 1.1.1.265) [Saccharomyces cerevisiae S288C GRE2]; S-(hydroxymethyl)mycothiol dehydrogenase (EC 1.1.1.306); 3-hydroxyacyl-CoA dehydrogenase (EC 1.1.1.35) [Homo sapiens EHHADH, HSD17B10, HADH; Mus musculus Ehhadh, Hsd17b10, Hadh; Escherichia coli K-12 fadB, fadJ; Arabidopsis thaliana AIM1, MFP2; Bacillus subtilis subsp. subtilis str. 168 fadN]; 3(or 17)beta-hydroxysteroid dehydrogenase (EC 1.1.1.51) [Homo sapiens AKR1C1, AKR1C2, AKR1C4, HSD17B1; Mus musculus Hsd17b1]; glycerol dehydrogenase (EC 1.1.1.6) [Escherichia coli K-12 gldA]; alcohol dehydrogenase [NAD(P)+] (EC 1.1.1.71) [Homo sapiens CBR1; Mus musculus Cbr1]; octanol dehydrogenase (EC 1.1.1.73); lactaldehyde reductase (EC 1.1.1.77) [Escherichia coli K-12 fucO]; (R)-specific secondary alcohol dehydrogenase (NADH) (EC 1.1.1.B4); aldehyde dehydrogenase (NAD+) (EC 1.2.1.3) [Homo sapiens ALDH1A1, ALDH1B1, ALDH3A2, ALDH3B2, ALDH7A1, ALDH9A1, ALDH2; Mus musculus Aldh1a1, Aldh1a7, Aldh1b1, Aldh3a2, Aldh3b2, Aldh3b3, Aldh7a1, Aldh9a1, Aldh2; Saccharomyces cerevisiae S288C ALD2, ALD3, HFD1; Arabidopsis thaliana ALDH22A1, ALDH2B4, ALDH2B7, ALDH2C4, ALDH3F1, ALDH3H1, ALDH3I1, ALDH7B4; Bacillus subtilis subsp. subtilis str. 168 ywdH, aldX, dhaS, aldY]: propanal + NADH + H+ = propanol + NAD+
   note: natural substrates
   ids: KEGG R02377; MetaCyc RXN-13198; SABIO-RK 2321; BRENDA BS165069_WOP
- phosphate butyryltransferase (EC 2.3.1.19) [Bacillus subtilis subsp. subtilis str. 168 yqiS]; phosphate propanoyltransferase (EC 2.3.1.222); phosphate acetyltransferase (EC 2.3.1.8) [Escherichia coli K-12 eutD, pta; Bacillus subtilis subsp. subtilis str. 168 pta]: propanoyl-CoA + phosphate = CoA + propanoyl phosphate
   note: natural substrates
   ids: KEGG R00921; MetaCyc PTAALT-RXN; BRENDA BR50416
Gene names in square brackets are Swiss-Prot proteins with that EC number.